MNXR177112: RXN-8195.c

Reaction: 3,4,3',4'-tetradehydroisozeaxanthin = Bisdehydro-beta-carotene/ Tetradehydro-beta-carotene + 2 H2O
Not balanced or not checked.
Compounds:
- 3,4,3',4'-tetradehydroisozeaxanthin (MNXM722818; metacycM:CPD-7854), C40H52O2, charge 0, SMILES CC1=C(/C=C/C(C)=C/C=C/C(C)=C/C=C/C=C(C)/C=C/C=C(C)/C=C/C2=C(C)C(O)=CCC2(C)C)C(C)(C)CC=C1O
- Bisdehydro-beta-carotene/ Tetradehydro-beta-carotene (MNXM9944; chebi:178730), C40H52, charge 0, SMILES CC1=C(/C=C/C(C)=C/C=C/C(C)=C/C=C/C=C(C)/C=C/C=C(C)/C=C/C2=C(C)C=CCC2(C)C)C(C)(C)CC=C1
- H2O (WATER; mnx:WATER), H2O, charge 0, SMILES [H]O[H]

The same reaction in each source database:
- ModelSEED rxn24678 (RXN-8195.c): 2 H2O + 3,4,3',4'-tetradehydro-beta,beta-carotene = 4 H+ + 3,4,3',4'-tetradehydroisozeaxanthin
